bromoacetate
Cricetulus griseus, Comparative Toxicogenomics Database, MeSH C016274

Bromoacetate results in decreased activity of protein:
- GAPDH (PMID 21671678)

Effects on cell and tissue processes:
- [bromoacetate results in decreased activity of GAPDH protein] which results in decreased glyceraldehyde-3-phosphate dehydrogenase (NAD+) (phosphorylating) activity, in Ovary, Cell Line (PMID 21671678)
